hydroxyindoleacetaldehyde
Mus musculus, Comparative Toxicogenomics Database, MeSH C004277

Interactions in context:
- Luteolin inhibits the reaction [MAOA protein results in increased abundance of hydroxyindoleacetaldehyde] (PMID 23009399)
- Luteolin inhibits the reaction [[MAOA protein results in increased metabolism of Serotonin] which results in increased abundance of hydroxyindoleacetaldehyde] (PMID 23009399)
- MAOA protein results in increased abundance of hydroxyindoleacetaldehyde (PMID 23009399)
- [MAOA protein results in increased metabolism of Serotonin] which results in increased abundance of hydroxyindoleacetaldehyde (PMID 23009399)
- Quercetin inhibits the reaction [MAOA protein results in increased abundance of hydroxyindoleacetaldehyde] (PMID 23009399)
- Quercetin inhibits the reaction [[MAOA protein results in increased metabolism of Serotonin] which results in increased abundance of hydroxyindoleacetaldehyde] (PMID 23009399)
